MNXR176520: protein N-terminal methyltransferase

Reaction: S-adenosyl-L-homocysteine + H(+) + NN-dimethyl-terminal-XPK = S-adenosyl-L-methionine + N-methyl-terminal-XPK
Mass and charge balanced.
EC numbers: 2.1.1.-

The same reaction in each source database:
- ModelSEED rxn23230 (protein N-terminal methyltransferase; RXN-12890.c): S-Adenosyl-L-methionine + N-methyl-terminal-XPK = S-Adenosyl-homocysteine + 2 H+ + NN-dimethyl-terminal-XPK
